# cg1831 regulon

Organism: Corynebacterium glutamicum ATCC 13032
Source: CoryneRegNet 7

Repressed targets (4):
Operon starting at cg1832
  - cg1834: predicted
  - cg1832: site agtcaaatgatcatttgagt, predicted
  - cg1833: predicted
- cg1831: site actcaaatgatcatttgact, predicted
